MNXR110076: reaction in the MetaNetX namespace

Reaction: CMP + VI6NeuAc-nLc6Cer = nLc6Cer + CMP-N-acetylneuraminate
Not balanced or not checked.
Compounds:
- CMP (MNXM1103302; chebi:60377), C9H12N3O8P, charge -2, SMILES NC1=NC(=O)N([C@@H]2O[C@H](COP(=O)([O-])[O-])[C@@H](O)[C@H]2O)C=C1
- VI6NeuAc-nLc6Cer (MNXM13345; keggG:G00087)
- nLc6Cer (MNXM4137; hmdb:HMDB0062507), C60H105N3O33, charge 0, SMILES CCCCCCCCCCCCCC=C[C@@H](O)[C@H](CO[C@@H]1O[C@H](CO)[C@@H](O[C@@H]2O[C@H](CO)[C@H](O)[C@H](O[C@@H]3O[C@H](CO)[C@@H](O[C@@H]4O[C@H](CO)[C@H](O)[C@H](O[C@@H]5O[C@H](CO)[C@@H](O[C@@H]6O[C@H](CO)[C@H](O)[C@H](O)[C@H]6O)[C@H](O)[C@H]5N=C(C)O)[C@H]4O)[C@H](O)[C@H]3N=C(C)O)[C@H]2O)[C@H](O)[C@H]1O)N=C(C)O
- CMP-N-acetylneuraminate (MNXM728327; keggG:G10616)
EC numbers: 2.4.99.-

The same reaction in each source database:
- KEGG R06216: CMP-N-acetylneuraminate + nLc6Cer <=> CMP + VI6NeuAc-nLc6Cer
